MNXR142834: Ergosterol ester hydrolase (yeast specific)

Reaction: 4 hexadecanoate + 131 (9Z)-hexadecenoate + 54 (9Z)-octadecenoate + 2 hexacosanoate + 6 octadecanoate + 3 tetradecanoate + 2 ergosterol = 2 Ergosterol ester (yeast specific) + 200 H2O
Not balanced or not checked.

The same reaction in each source database:
- BiGG ERGSTESTH_SC (Ergosterol ester hydrolase (yeast specific)): H+ + 0.02 Hexadecanoate (n-C16:0) + 0.655 Hexadecenoate (n-C16:1) + 0.03 Octadecanoate (n-C18:0) + 0.27 Octadecenoate (n-C18:1) + 0.015 Tetradecanoate (n-C14:0) + 0.01 Ergosterol C28H44O + 0.01 Hexacosanoate  n C260  C26H51O2 = H2O H2O + 0.01 Ergosterol ester  yeast specific C1695H2993O101
- BiGG ERGSTESTH_SCe (Ergosterol ester hydrolase yeast specific extracellular): H+ + 0.02 Hexadecanoate (n-C16:0) + 0.655 Hexadecenoate (n-C16:1) + 0.03 Octadecanoate (n-C18:0) + 0.27 Octadecenoate (n-C18:1) + 0.015 Tetradecanoate (n-C14:0) + 0.01 Ergosterol C28H44O + 0.01 Hexacosanoate  n C260  C26H51O2 = H2O H2O + 0.01 Ergosterol ester  yeast specific C1695H2993O101
